4-(5-benzo(1,3)dioxol-5-yl-4-pyridin-2-yl-1H-imidazol-2-yl)benzamide (part 91 of 119)
Homo sapiens, Comparative Toxicogenomics Database, MeSH C459179

- [NOG protein co-treated with Phenylmercuric Acetate co-treated with dorsomorphin co-treated with 4-(5-benzo(1,3)dioxol-5-yl-4-pyridin-2-yl-1H-imidazol-2-yl)benzamide] results in decreased expression of SMAD2 mRNA (PMID 27188386)
- [NOG protein co-treated with Phenylmercuric Acetate co-treated with dorsomorphin co-treated with 4-(5-benzo(1,3)dioxol-5-yl-4-pyridin-2-yl-1H-imidazol-2-yl)benzamide] results in decreased expression of SMAD4 mRNA (PMID 27188386)
- [NOG protein co-treated with Phenylmercuric Acetate co-treated with dorsomorphin co-treated with 4-(5-benzo(1,3)dioxol-5-yl-4-pyridin-2-yl-1H-imidazol-2-yl)benzamide] results in decreased expression of SMC1A mRNA (PMID 27188386)
- [NOG protein co-treated with Phenylmercuric Acetate co-treated with dorsomorphin co-treated with 4-(5-benzo(1,3)dioxol-5-yl-4-pyridin-2-yl-1H-imidazol-2-yl)benzamide] results in decreased expression of SMIM17 mRNA (PMID 27188386)
- [NOG protein co-treated with Phenylmercuric Acetate co-treated with dorsomorphin co-treated with 4-(5-benzo(1,3)dioxol-5-yl-4-pyridin-2-yl-1H-imidazol-2-yl)benzamide] results in decreased expression of SMOC1 mRNA (PMID 27188386)
- [NOG protein co-treated with Phenylmercuric Acetate co-treated with dorsomorphin co-treated with 4-(5-benzo(1,3)dioxol-5-yl-4-pyridin-2-yl-1H-imidazol-2-yl)benzamide] results in decreased expression of SNCAIP mRNA (PMID 27188386)
- [NOG protein co-treated with Phenylmercuric Acetate co-treated with dorsomorphin co-treated with 4-(5-benzo(1,3)dioxol-5-yl-4-pyridin-2-yl-1H-imidazol-2-yl)benzamide] results in decreased expression of SNRK mRNA (PMID 27188386)
- [NOG protein co-treated with Phenylmercuric Acetate co-treated with dorsomorphin co-treated with 4-(5-benzo(1,3)dioxol-5-yl-4-pyridin-2-yl-1H-imidazol-2-yl)benzamide] results in decreased expression of SNRPA mRNA (PMID 27188386)
- [NOG protein co-treated with Phenylmercuric Acetate co-treated with dorsomorphin co-treated with 4-(5-benzo(1,3)dioxol-5-yl-4-pyridin-2-yl-1H-imidazol-2-yl)benzamide] results in decreased expression of SOAT1 mRNA (PMID 27188386)
- [NOG protein co-treated with Phenylmercuric Acetate co-treated with dorsomorphin co-treated with 4-(5-benzo(1,3)dioxol-5-yl-4-pyridin-2-yl-1H-imidazol-2-yl)benzamide] results in decreased expression of SOBP mRNA (PMID 27188386)
- [NOG protein co-treated with Phenylmercuric Acetate co-treated with dorsomorphin co-treated with 4-(5-benzo(1,3)dioxol-5-yl-4-pyridin-2-yl-1H-imidazol-2-yl)benzamide] results in decreased expression of SORCS1 mRNA (PMID 27188386)
- [NOG protein co-treated with Phenylmercuric Acetate co-treated with dorsomorphin co-treated with 4-(5-benzo(1,3)dioxol-5-yl-4-pyridin-2-yl-1H-imidazol-2-yl)benzamide] results in decreased expression of SORCS2 mRNA (PMID 27188386)
- [NOG protein co-treated with Phenylmercuric Acetate co-treated with dorsomorphin co-treated with 4-(5-benzo(1,3)dioxol-5-yl-4-pyridin-2-yl-1H-imidazol-2-yl)benzamide] results in decreased expression of SORL1 mRNA (PMID 27188386)
- [NOG protein co-treated with Phenylmercuric Acetate co-treated with dorsomorphin co-treated with 4-(5-benzo(1,3)dioxol-5-yl-4-pyridin-2-yl-1H-imidazol-2-yl)benzamide] results in decreased expression of SOX10 mRNA (PMID 27188386)
- [NOG protein co-treated with Phenylmercuric Acetate co-treated with dorsomorphin co-treated with 4-(5-benzo(1,3)dioxol-5-yl-4-pyridin-2-yl-1H-imidazol-2-yl)benzamide] results in decreased expression of SOX11 mRNA (PMID 27188386)
- [NOG protein co-treated with Phenylmercuric Acetate co-treated with dorsomorphin co-treated with 4-(5-benzo(1,3)dioxol-5-yl-4-pyridin-2-yl-1H-imidazol-2-yl)benzamide] results in decreased expression of SOX21 mRNA (PMID 27188386)
- [NOG protein co-treated with Phenylmercuric Acetate co-treated with dorsomorphin co-treated with 4-(5-benzo(1,3)dioxol-5-yl-4-pyridin-2-yl-1H-imidazol-2-yl)benzamide] results in decreased expression of SOX2 mRNA (PMID 27188386)
- [NOG protein co-treated with Phenylmercuric Acetate co-treated with dorsomorphin co-treated with 4-(5-benzo(1,3)dioxol-5-yl-4-pyridin-2-yl-1H-imidazol-2-yl)benzamide] results in decreased expression of SOX2-OT mRNA (PMID 27188386)
- [NOG protein co-treated with Phenylmercuric Acetate co-treated with dorsomorphin co-treated with 4-(5-benzo(1,3)dioxol-5-yl-4-pyridin-2-yl-1H-imidazol-2-yl)benzamide] results in decreased expression of SOX3 mRNA (PMID 27188386)
- [NOG protein co-treated with Phenylmercuric Acetate co-treated with dorsomorphin co-treated with 4-(5-benzo(1,3)dioxol-5-yl-4-pyridin-2-yl-1H-imidazol-2-yl)benzamide] results in decreased expression of SOX5 mRNA (PMID 27188386)
- [NOG protein co-treated with Phenylmercuric Acetate co-treated with dorsomorphin co-treated with 4-(5-benzo(1,3)dioxol-5-yl-4-pyridin-2-yl-1H-imidazol-2-yl)benzamide] results in decreased expression of SOX6 mRNA (PMID 27188386)
- [NOG protein co-treated with Phenylmercuric Acetate co-treated with dorsomorphin co-treated with 4-(5-benzo(1,3)dioxol-5-yl-4-pyridin-2-yl-1H-imidazol-2-yl)benzamide] results in decreased expression of SOX8 mRNA (PMID 27188386)
- [NOG protein co-treated with Phenylmercuric Acetate co-treated with dorsomorphin co-treated with 4-(5-benzo(1,3)dioxol-5-yl-4-pyridin-2-yl-1H-imidazol-2-yl)benzamide] results in decreased expression of SP4 mRNA (PMID 27188386)
- [NOG protein co-treated with Phenylmercuric Acetate co-treated with dorsomorphin co-treated with 4-(5-benzo(1,3)dioxol-5-yl-4-pyridin-2-yl-1H-imidazol-2-yl)benzamide] results in decreased expression of SP5 mRNA (PMID 27188386)
- [NOG protein co-treated with Phenylmercuric Acetate co-treated with dorsomorphin co-treated with 4-(5-benzo(1,3)dioxol-5-yl-4-pyridin-2-yl-1H-imidazol-2-yl)benzamide] results in decreased expression of SP8 mRNA (PMID 27188386)
- [NOG protein co-treated with Phenylmercuric Acetate co-treated with dorsomorphin co-treated with 4-(5-benzo(1,3)dioxol-5-yl-4-pyridin-2-yl-1H-imidazol-2-yl)benzamide] results in decreased expression of SPA17 mRNA (PMID 27188386)
- [NOG protein co-treated with Phenylmercuric Acetate co-treated with dorsomorphin co-treated with 4-(5-benzo(1,3)dioxol-5-yl-4-pyridin-2-yl-1H-imidazol-2-yl)benzamide] results in decreased expression of SPAG4 mRNA (PMID 27188386)
- [NOG protein co-treated with Phenylmercuric Acetate co-treated with dorsomorphin co-treated with 4-(5-benzo(1,3)dioxol-5-yl-4-pyridin-2-yl-1H-imidazol-2-yl)benzamide] results in decreased expression of SPAG6 mRNA (PMID 27188386)
- [NOG protein co-treated with Phenylmercuric Acetate co-treated with dorsomorphin co-treated with 4-(5-benzo(1,3)dioxol-5-yl-4-pyridin-2-yl-1H-imidazol-2-yl)benzamide] results in decreased expression of SPATA7 mRNA (PMID 27188386)
- [NOG protein co-treated with Phenylmercuric Acetate co-treated with dorsomorphin co-treated with 4-(5-benzo(1,3)dioxol-5-yl-4-pyridin-2-yl-1H-imidazol-2-yl)benzamide] results in decreased expression of SPIN3 mRNA (PMID 27188386)
- [NOG protein co-treated with Phenylmercuric Acetate co-treated with dorsomorphin co-treated with 4-(5-benzo(1,3)dioxol-5-yl-4-pyridin-2-yl-1H-imidazol-2-yl)benzamide] results in decreased expression of SPINK2 mRNA (PMID 27188386)
- [NOG protein co-treated with Phenylmercuric Acetate co-treated with dorsomorphin co-treated with 4-(5-benzo(1,3)dioxol-5-yl-4-pyridin-2-yl-1H-imidazol-2-yl)benzamide] results in decreased expression of SPON1 mRNA (PMID 27188386)
- [NOG protein co-treated with Phenylmercuric Acetate co-treated with dorsomorphin co-treated with 4-(5-benzo(1,3)dioxol-5-yl-4-pyridin-2-yl-1H-imidazol-2-yl)benzamide] results in decreased expression of SPON2 mRNA (PMID 27188386)
- [NOG protein co-treated with Phenylmercuric Acetate co-treated with dorsomorphin co-treated with 4-(5-benzo(1,3)dioxol-5-yl-4-pyridin-2-yl-1H-imidazol-2-yl)benzamide] results in decreased expression of SPRED1 mRNA (PMID 27188386)
- [NOG protein co-treated with Phenylmercuric Acetate co-treated with dorsomorphin co-treated with 4-(5-benzo(1,3)dioxol-5-yl-4-pyridin-2-yl-1H-imidazol-2-yl)benzamide] results in decreased expression of SPRY1 mRNA (PMID 27188386)
- [NOG protein co-treated with Phenylmercuric Acetate co-treated with dorsomorphin co-treated with 4-(5-benzo(1,3)dioxol-5-yl-4-pyridin-2-yl-1H-imidazol-2-yl)benzamide] results in decreased expression of SQLE mRNA (PMID 27188386)
- [NOG protein co-treated with Phenylmercuric Acetate co-treated with dorsomorphin co-treated with 4-(5-benzo(1,3)dioxol-5-yl-4-pyridin-2-yl-1H-imidazol-2-yl)benzamide] results in decreased expression of SRCIN1 mRNA (PMID 27188386)
- [NOG protein co-treated with Phenylmercuric Acetate co-treated with dorsomorphin co-treated with 4-(5-benzo(1,3)dioxol-5-yl-4-pyridin-2-yl-1H-imidazol-2-yl)benzamide] results in decreased expression of SREK1IP1 mRNA (PMID 27188386)
- [NOG protein co-treated with Phenylmercuric Acetate co-treated with dorsomorphin co-treated with 4-(5-benzo(1,3)dioxol-5-yl-4-pyridin-2-yl-1H-imidazol-2-yl)benzamide] results in decreased expression of SRGAP3 mRNA (PMID 27188386)
- [NOG protein co-treated with Phenylmercuric Acetate co-treated with dorsomorphin co-treated with 4-(5-benzo(1,3)dioxol-5-yl-4-pyridin-2-yl-1H-imidazol-2-yl)benzamide] results in decreased expression of SRSF12 mRNA (PMID 27188386)
- [NOG protein co-treated with Phenylmercuric Acetate co-treated with dorsomorphin co-treated with 4-(5-benzo(1,3)dioxol-5-yl-4-pyridin-2-yl-1H-imidazol-2-yl)benzamide] results in decreased expression of SRSF3 mRNA (PMID 27188386)
- [NOG protein co-treated with Phenylmercuric Acetate co-treated with dorsomorphin co-treated with 4-(5-benzo(1,3)dioxol-5-yl-4-pyridin-2-yl-1H-imidazol-2-yl)benzamide] results in decreased expression of SRSF5 mRNA (PMID 27188386)
- [NOG protein co-treated with Phenylmercuric Acetate co-treated with dorsomorphin co-treated with 4-(5-benzo(1,3)dioxol-5-yl-4-pyridin-2-yl-1H-imidazol-2-yl)benzamide] results in decreased expression of SRSF7 mRNA (PMID 27188386)
- [NOG protein co-treated with Phenylmercuric Acetate co-treated with dorsomorphin co-treated with 4-(5-benzo(1,3)dioxol-5-yl-4-pyridin-2-yl-1H-imidazol-2-yl)benzamide] results in decreased expression of SSBP2 mRNA (PMID 27188386)
- [NOG protein co-treated with Phenylmercuric Acetate co-treated with dorsomorphin co-treated with 4-(5-benzo(1,3)dioxol-5-yl-4-pyridin-2-yl-1H-imidazol-2-yl)benzamide] results in decreased expression of SSTR2 mRNA (PMID 27188386)
- [NOG protein co-treated with Phenylmercuric Acetate co-treated with dorsomorphin co-treated with 4-(5-benzo(1,3)dioxol-5-yl-4-pyridin-2-yl-1H-imidazol-2-yl)benzamide] results in decreased expression of SSX2IP mRNA (PMID 27188386)
- [NOG protein co-treated with Phenylmercuric Acetate co-treated with dorsomorphin co-treated with 4-(5-benzo(1,3)dioxol-5-yl-4-pyridin-2-yl-1H-imidazol-2-yl)benzamide] results in decreased expression of ST6GAL1 mRNA (PMID 27188386)
- [NOG protein co-treated with Phenylmercuric Acetate co-treated with dorsomorphin co-treated with 4-(5-benzo(1,3)dioxol-5-yl-4-pyridin-2-yl-1H-imidazol-2-yl)benzamide] results in decreased expression of ST6GALNAC5 mRNA (PMID 27188386)
- [NOG protein co-treated with Phenylmercuric Acetate co-treated with dorsomorphin co-treated with 4-(5-benzo(1,3)dioxol-5-yl-4-pyridin-2-yl-1H-imidazol-2-yl)benzamide] results in decreased expression of ST8SIA2 mRNA (PMID 27188386)
- [NOG protein co-treated with Phenylmercuric Acetate co-treated with dorsomorphin co-treated with 4-(5-benzo(1,3)dioxol-5-yl-4-pyridin-2-yl-1H-imidazol-2-yl)benzamide] results in decreased expression of STAR mRNA (PMID 27188386)
- [NOG protein co-treated with Phenylmercuric Acetate co-treated with dorsomorphin co-treated with 4-(5-benzo(1,3)dioxol-5-yl-4-pyridin-2-yl-1H-imidazol-2-yl)benzamide] results in decreased expression of STAT5A mRNA (PMID 27188386)
- [NOG protein co-treated with Phenylmercuric Acetate co-treated with dorsomorphin co-treated with 4-(5-benzo(1,3)dioxol-5-yl-4-pyridin-2-yl-1H-imidazol-2-yl)benzamide] results in decreased expression of STAT5B mRNA (PMID 27188386)
- [NOG protein co-treated with Phenylmercuric Acetate co-treated with dorsomorphin co-treated with 4-(5-benzo(1,3)dioxol-5-yl-4-pyridin-2-yl-1H-imidazol-2-yl)benzamide] results in decreased expression of STAU2 mRNA (PMID 27188386)
- [NOG protein co-treated with Phenylmercuric Acetate co-treated with dorsomorphin co-treated with 4-(5-benzo(1,3)dioxol-5-yl-4-pyridin-2-yl-1H-imidazol-2-yl)benzamide] results in decreased expression of STK32A mRNA (PMID 27188386)
- [NOG protein co-treated with Phenylmercuric Acetate co-treated with dorsomorphin co-treated with 4-(5-benzo(1,3)dioxol-5-yl-4-pyridin-2-yl-1H-imidazol-2-yl)benzamide] results in decreased expression of STK39 mRNA (PMID 27188386)
- [NOG protein co-treated with Phenylmercuric Acetate co-treated with dorsomorphin co-treated with 4-(5-benzo(1,3)dioxol-5-yl-4-pyridin-2-yl-1H-imidazol-2-yl)benzamide] results in decreased expression of STOM mRNA (PMID 27188386)
- [NOG protein co-treated with Phenylmercuric Acetate co-treated with dorsomorphin co-treated with 4-(5-benzo(1,3)dioxol-5-yl-4-pyridin-2-yl-1H-imidazol-2-yl)benzamide] results in decreased expression of STON1 mRNA (PMID 27188386)
- [NOG protein co-treated with Phenylmercuric Acetate co-treated with dorsomorphin co-treated with 4-(5-benzo(1,3)dioxol-5-yl-4-pyridin-2-yl-1H-imidazol-2-yl)benzamide] results in decreased expression of STOX1 mRNA (PMID 27188386)
- [NOG protein co-treated with Phenylmercuric Acetate co-treated with dorsomorphin co-treated with 4-(5-benzo(1,3)dioxol-5-yl-4-pyridin-2-yl-1H-imidazol-2-yl)benzamide] results in decreased expression of STRBP mRNA (PMID 27188386)
- [NOG protein co-treated with Phenylmercuric Acetate co-treated with dorsomorphin co-treated with 4-(5-benzo(1,3)dioxol-5-yl-4-pyridin-2-yl-1H-imidazol-2-yl)benzamide] results in decreased expression of STXBP1 mRNA (PMID 27188386)
- [NOG protein co-treated with Phenylmercuric Acetate co-treated with dorsomorphin co-treated with 4-(5-benzo(1,3)dioxol-5-yl-4-pyridin-2-yl-1H-imidazol-2-yl)benzamide] results in decreased expression of STYX mRNA (PMID 27188386)
- [NOG protein co-treated with Phenylmercuric Acetate co-treated with dorsomorphin co-treated with 4-(5-benzo(1,3)dioxol-5-yl-4-pyridin-2-yl-1H-imidazol-2-yl)benzamide] results in decreased expression of SUCLG2 mRNA (PMID 27188386)
- [NOG protein co-treated with Phenylmercuric Acetate co-treated with dorsomorphin co-treated with 4-(5-benzo(1,3)dioxol-5-yl-4-pyridin-2-yl-1H-imidazol-2-yl)benzamide] results in decreased expression of SULF1 mRNA (PMID 27188386)
- [NOG protein co-treated with Phenylmercuric Acetate co-treated with dorsomorphin co-treated with 4-(5-benzo(1,3)dioxol-5-yl-4-pyridin-2-yl-1H-imidazol-2-yl)benzamide] results in decreased expression of SUV39H2 mRNA (PMID 27188386)
- [NOG protein co-treated with Phenylmercuric Acetate co-treated with dorsomorphin co-treated with 4-(5-benzo(1,3)dioxol-5-yl-4-pyridin-2-yl-1H-imidazol-2-yl)benzamide] results in decreased expression of SYCE2 mRNA (PMID 27188386)
- [NOG protein co-treated with Phenylmercuric Acetate co-treated with dorsomorphin co-treated with 4-(5-benzo(1,3)dioxol-5-yl-4-pyridin-2-yl-1H-imidazol-2-yl)benzamide] results in decreased expression of SYN2 mRNA (PMID 27188386)
- [NOG protein co-treated with Phenylmercuric Acetate co-treated with dorsomorphin co-treated with 4-(5-benzo(1,3)dioxol-5-yl-4-pyridin-2-yl-1H-imidazol-2-yl)benzamide] results in decreased expression of SYNCRIP mRNA (PMID 27188386)
- [NOG protein co-treated with Phenylmercuric Acetate co-treated with dorsomorphin co-treated with 4-(5-benzo(1,3)dioxol-5-yl-4-pyridin-2-yl-1H-imidazol-2-yl)benzamide] results in decreased expression of SYNGR3 mRNA (PMID 27188386)
- [NOG protein co-treated with Phenylmercuric Acetate co-treated with dorsomorphin co-treated with 4-(5-benzo(1,3)dioxol-5-yl-4-pyridin-2-yl-1H-imidazol-2-yl)benzamide] results in decreased expression of SYT11 mRNA (PMID 27188386)
- [NOG protein co-treated with Phenylmercuric Acetate co-treated with dorsomorphin co-treated with 4-(5-benzo(1,3)dioxol-5-yl-4-pyridin-2-yl-1H-imidazol-2-yl)benzamide] results in decreased expression of SYT13 mRNA (PMID 27188386)
- [NOG protein co-treated with Phenylmercuric Acetate co-treated with dorsomorphin co-treated with 4-(5-benzo(1,3)dioxol-5-yl-4-pyridin-2-yl-1H-imidazol-2-yl)benzamide] results in decreased expression of SYT6 mRNA (PMID 27188386)
- [NOG protein co-treated with Phenylmercuric Acetate co-treated with dorsomorphin co-treated with 4-(5-benzo(1,3)dioxol-5-yl-4-pyridin-2-yl-1H-imidazol-2-yl)benzamide] results in decreased expression of SYT9 mRNA (PMID 27188386)
- [NOG protein co-treated with Phenylmercuric Acetate co-treated with dorsomorphin co-treated with 4-(5-benzo(1,3)dioxol-5-yl-4-pyridin-2-yl-1H-imidazol-2-yl)benzamide] results in decreased expression of TAC3 mRNA (PMID 27188386)
- [NOG protein co-treated with Phenylmercuric Acetate co-treated with dorsomorphin co-treated with 4-(5-benzo(1,3)dioxol-5-yl-4-pyridin-2-yl-1H-imidazol-2-yl)benzamide] results in decreased expression of TAF1B mRNA (PMID 27188386)
- [NOG protein co-treated with Phenylmercuric Acetate co-treated with dorsomorphin co-treated with 4-(5-benzo(1,3)dioxol-5-yl-4-pyridin-2-yl-1H-imidazol-2-yl)benzamide] results in decreased expression of TAF4B mRNA (PMID 27188386)
- [NOG protein co-treated with Phenylmercuric Acetate co-treated with dorsomorphin co-treated with 4-(5-benzo(1,3)dioxol-5-yl-4-pyridin-2-yl-1H-imidazol-2-yl)benzamide] results in decreased expression of TAF5L mRNA (PMID 27188386)
- [NOG protein co-treated with Phenylmercuric Acetate co-treated with dorsomorphin co-treated with 4-(5-benzo(1,3)dioxol-5-yl-4-pyridin-2-yl-1H-imidazol-2-yl)benzamide] results in decreased expression of TAF8 mRNA (PMID 27188386)
- [NOG protein co-treated with Phenylmercuric Acetate co-treated with dorsomorphin co-treated with 4-(5-benzo(1,3)dioxol-5-yl-4-pyridin-2-yl-1H-imidazol-2-yl)benzamide] results in decreased expression of TAF9B mRNA (PMID 27188386)
- [NOG protein co-treated with Phenylmercuric Acetate co-treated with dorsomorphin co-treated with 4-(5-benzo(1,3)dioxol-5-yl-4-pyridin-2-yl-1H-imidazol-2-yl)benzamide] results in decreased expression of TAFA5 mRNA (PMID 27188386)
- [NOG protein co-treated with Phenylmercuric Acetate co-treated with dorsomorphin co-treated with 4-(5-benzo(1,3)dioxol-5-yl-4-pyridin-2-yl-1H-imidazol-2-yl)benzamide] results in decreased expression of TAOK1 mRNA (PMID 27188386)
- [NOG protein co-treated with Phenylmercuric Acetate co-treated with dorsomorphin co-treated with 4-(5-benzo(1,3)dioxol-5-yl-4-pyridin-2-yl-1H-imidazol-2-yl)benzamide] results in decreased expression of TAPT1-AS1 mRNA (PMID 27188386)
- [NOG protein co-treated with Phenylmercuric Acetate co-treated with dorsomorphin co-treated with 4-(5-benzo(1,3)dioxol-5-yl-4-pyridin-2-yl-1H-imidazol-2-yl)benzamide] results in decreased expression of TAS2R14 mRNA (PMID 27188386)
- [NOG protein co-treated with Phenylmercuric Acetate co-treated with dorsomorphin co-treated with 4-(5-benzo(1,3)dioxol-5-yl-4-pyridin-2-yl-1H-imidazol-2-yl)benzamide] results in decreased expression of TASOR mRNA (PMID 27188386)
- [NOG protein co-treated with Phenylmercuric Acetate co-treated with dorsomorphin co-treated with 4-(5-benzo(1,3)dioxol-5-yl-4-pyridin-2-yl-1H-imidazol-2-yl)benzamide] results in decreased expression of TBC1D15 mRNA (PMID 27188386)
- [NOG protein co-treated with Phenylmercuric Acetate co-treated with dorsomorphin co-treated with 4-(5-benzo(1,3)dioxol-5-yl-4-pyridin-2-yl-1H-imidazol-2-yl)benzamide] results in decreased expression of TBC1D30 mRNA (PMID 27188386)
- [NOG protein co-treated with Phenylmercuric Acetate co-treated with dorsomorphin co-treated with 4-(5-benzo(1,3)dioxol-5-yl-4-pyridin-2-yl-1H-imidazol-2-yl)benzamide] results in decreased expression of TBC1D31 mRNA (PMID 27188386)
- [NOG protein co-treated with Phenylmercuric Acetate co-treated with dorsomorphin co-treated with 4-(5-benzo(1,3)dioxol-5-yl-4-pyridin-2-yl-1H-imidazol-2-yl)benzamide] results in decreased expression of TBL1XR1 mRNA (PMID 27188386)
- [NOG protein co-treated with Phenylmercuric Acetate co-treated with dorsomorphin co-treated with 4-(5-benzo(1,3)dioxol-5-yl-4-pyridin-2-yl-1H-imidazol-2-yl)benzamide] results in decreased expression of TCEA2 mRNA (PMID 27188386)
- [NOG protein co-treated with Phenylmercuric Acetate co-treated with dorsomorphin co-treated with 4-(5-benzo(1,3)dioxol-5-yl-4-pyridin-2-yl-1H-imidazol-2-yl)benzamide] results in decreased expression of TCEAL2 mRNA (PMID 27188386)
- [NOG protein co-treated with Phenylmercuric Acetate co-treated with dorsomorphin co-treated with 4-(5-benzo(1,3)dioxol-5-yl-4-pyridin-2-yl-1H-imidazol-2-yl)benzamide] results in decreased expression of TCEAL3 mRNA (PMID 27188386)
- [NOG protein co-treated with Phenylmercuric Acetate co-treated with dorsomorphin co-treated with 4-(5-benzo(1,3)dioxol-5-yl-4-pyridin-2-yl-1H-imidazol-2-yl)benzamide] results in decreased expression of TCF3 mRNA (PMID 27188386)
- [NOG protein co-treated with Phenylmercuric Acetate co-treated with dorsomorphin co-treated with 4-(5-benzo(1,3)dioxol-5-yl-4-pyridin-2-yl-1H-imidazol-2-yl)benzamide] results in decreased expression of TCFL5 mRNA (PMID 27188386)
- [NOG protein co-treated with Phenylmercuric Acetate co-treated with dorsomorphin co-treated with 4-(5-benzo(1,3)dioxol-5-yl-4-pyridin-2-yl-1H-imidazol-2-yl)benzamide] results in decreased expression of TDRD3 mRNA (PMID 27188386)
- [NOG protein co-treated with Phenylmercuric Acetate co-treated with dorsomorphin co-treated with 4-(5-benzo(1,3)dioxol-5-yl-4-pyridin-2-yl-1H-imidazol-2-yl)benzamide] results in decreased expression of TDRKH mRNA (PMID 27188386)
- [NOG protein co-treated with Phenylmercuric Acetate co-treated with dorsomorphin co-treated with 4-(5-benzo(1,3)dioxol-5-yl-4-pyridin-2-yl-1H-imidazol-2-yl)benzamide] results in decreased expression of TEF mRNA (PMID 27188386)
- [NOG protein co-treated with Phenylmercuric Acetate co-treated with dorsomorphin co-treated with 4-(5-benzo(1,3)dioxol-5-yl-4-pyridin-2-yl-1H-imidazol-2-yl)benzamide] results in decreased expression of TEKT2 mRNA (PMID 27188386)
- [NOG protein co-treated with Phenylmercuric Acetate co-treated with dorsomorphin co-treated with 4-(5-benzo(1,3)dioxol-5-yl-4-pyridin-2-yl-1H-imidazol-2-yl)benzamide] results in decreased expression of TERF1 mRNA (PMID 27188386)
- [NOG protein co-treated with Phenylmercuric Acetate co-treated with dorsomorphin co-treated with 4-(5-benzo(1,3)dioxol-5-yl-4-pyridin-2-yl-1H-imidazol-2-yl)benzamide] results in decreased expression of TESC mRNA (PMID 27188386)
- [NOG protein co-treated with Phenylmercuric Acetate co-treated with dorsomorphin co-treated with 4-(5-benzo(1,3)dioxol-5-yl-4-pyridin-2-yl-1H-imidazol-2-yl)benzamide] results in decreased expression of TESMIN mRNA (PMID 27188386)
- [NOG protein co-treated with Phenylmercuric Acetate co-treated with dorsomorphin co-treated with 4-(5-benzo(1,3)dioxol-5-yl-4-pyridin-2-yl-1H-imidazol-2-yl)benzamide] results in decreased expression of TET1 mRNA (PMID 27188386)
- [NOG protein co-treated with Phenylmercuric Acetate co-treated with dorsomorphin co-treated with 4-(5-benzo(1,3)dioxol-5-yl-4-pyridin-2-yl-1H-imidazol-2-yl)benzamide] results in decreased expression of TEX15 mRNA (PMID 27188386)
- [NOG protein co-treated with Phenylmercuric Acetate co-treated with dorsomorphin co-treated with 4-(5-benzo(1,3)dioxol-5-yl-4-pyridin-2-yl-1H-imidazol-2-yl)benzamide] results in decreased expression of TFDP2 mRNA (PMID 27188386)
- [NOG protein co-treated with Phenylmercuric Acetate co-treated with dorsomorphin co-treated with 4-(5-benzo(1,3)dioxol-5-yl-4-pyridin-2-yl-1H-imidazol-2-yl)benzamide] results in decreased expression of TFRC mRNA (PMID 27188386)
- [NOG protein co-treated with Phenylmercuric Acetate co-treated with dorsomorphin co-treated with 4-(5-benzo(1,3)dioxol-5-yl-4-pyridin-2-yl-1H-imidazol-2-yl)benzamide] results in decreased expression of TGFBI mRNA (PMID 27188386)
- [NOG protein co-treated with Phenylmercuric Acetate co-treated with dorsomorphin co-treated with 4-(5-benzo(1,3)dioxol-5-yl-4-pyridin-2-yl-1H-imidazol-2-yl)benzamide] results in decreased expression of TGIF2 mRNA (PMID 27188386)
- [NOG protein co-treated with Phenylmercuric Acetate co-treated with dorsomorphin co-treated with 4-(5-benzo(1,3)dioxol-5-yl-4-pyridin-2-yl-1H-imidazol-2-yl)benzamide] results in decreased expression of THAP9 mRNA (PMID 27188386)
- [NOG protein co-treated with Phenylmercuric Acetate co-treated with dorsomorphin co-treated with 4-(5-benzo(1,3)dioxol-5-yl-4-pyridin-2-yl-1H-imidazol-2-yl)benzamide] results in decreased expression of THBS4 mRNA (PMID 27188386)
- [NOG protein co-treated with Phenylmercuric Acetate co-treated with dorsomorphin co-treated with 4-(5-benzo(1,3)dioxol-5-yl-4-pyridin-2-yl-1H-imidazol-2-yl)benzamide] results in decreased expression of THEM4 mRNA (PMID 27188386)
- [NOG protein co-treated with Phenylmercuric Acetate co-treated with dorsomorphin co-treated with 4-(5-benzo(1,3)dioxol-5-yl-4-pyridin-2-yl-1H-imidazol-2-yl)benzamide] results in decreased expression of THNSL1 mRNA (PMID 27188386)
- [NOG protein co-treated with Phenylmercuric Acetate co-treated with dorsomorphin co-treated with 4-(5-benzo(1,3)dioxol-5-yl-4-pyridin-2-yl-1H-imidazol-2-yl)benzamide] results in decreased expression of THRA mRNA (PMID 27188386)
- [NOG protein co-treated with Phenylmercuric Acetate co-treated with dorsomorphin co-treated with 4-(5-benzo(1,3)dioxol-5-yl-4-pyridin-2-yl-1H-imidazol-2-yl)benzamide] results in decreased expression of THY1 mRNA (PMID 27188386)
- [NOG protein co-treated with Phenylmercuric Acetate co-treated with dorsomorphin co-treated with 4-(5-benzo(1,3)dioxol-5-yl-4-pyridin-2-yl-1H-imidazol-2-yl)benzamide] results in decreased expression of TIGD7 mRNA (PMID 27188386)
- [NOG protein co-treated with Phenylmercuric Acetate co-treated with dorsomorphin co-treated with 4-(5-benzo(1,3)dioxol-5-yl-4-pyridin-2-yl-1H-imidazol-2-yl)benzamide] results in decreased expression of TIMELESS mRNA (PMID 27188386)
- [NOG protein co-treated with Phenylmercuric Acetate co-treated with dorsomorphin co-treated with 4-(5-benzo(1,3)dioxol-5-yl-4-pyridin-2-yl-1H-imidazol-2-yl)benzamide] results in decreased expression of TINCR mRNA (PMID 27188386)
- [NOG protein co-treated with Phenylmercuric Acetate co-treated with dorsomorphin co-treated with 4-(5-benzo(1,3)dioxol-5-yl-4-pyridin-2-yl-1H-imidazol-2-yl)benzamide] results in decreased expression of TJP3 mRNA (PMID 27188386)
- [NOG protein co-treated with Phenylmercuric Acetate co-treated with dorsomorphin co-treated with 4-(5-benzo(1,3)dioxol-5-yl-4-pyridin-2-yl-1H-imidazol-2-yl)benzamide] results in decreased expression of TKFC mRNA (PMID 27188386)
- [NOG protein co-treated with Phenylmercuric Acetate co-treated with dorsomorphin co-treated with 4-(5-benzo(1,3)dioxol-5-yl-4-pyridin-2-yl-1H-imidazol-2-yl)benzamide] results in decreased expression of TLCD5 mRNA (PMID 27188386)
- [NOG protein co-treated with Phenylmercuric Acetate co-treated with dorsomorphin co-treated with 4-(5-benzo(1,3)dioxol-5-yl-4-pyridin-2-yl-1H-imidazol-2-yl)benzamide] results in decreased expression of TLE3 mRNA (PMID 27188386)
- [NOG protein co-treated with Phenylmercuric Acetate co-treated with dorsomorphin co-treated with 4-(5-benzo(1,3)dioxol-5-yl-4-pyridin-2-yl-1H-imidazol-2-yl)benzamide] results in decreased expression of TLE4 mRNA (PMID 27188386)
- [NOG protein co-treated with Phenylmercuric Acetate co-treated with dorsomorphin co-treated with 4-(5-benzo(1,3)dioxol-5-yl-4-pyridin-2-yl-1H-imidazol-2-yl)benzamide] results in decreased expression of TLK2 mRNA (PMID 27188386)
- [NOG protein co-treated with Phenylmercuric Acetate co-treated with dorsomorphin co-treated with 4-(5-benzo(1,3)dioxol-5-yl-4-pyridin-2-yl-1H-imidazol-2-yl)benzamide] results in decreased expression of TLL2 mRNA (PMID 27188386)
- [NOG protein co-treated with Phenylmercuric Acetate co-treated with dorsomorphin co-treated with 4-(5-benzo(1,3)dioxol-5-yl-4-pyridin-2-yl-1H-imidazol-2-yl)benzamide] results in decreased expression of TMC7 mRNA (PMID 27188386)
- [NOG protein co-treated with Phenylmercuric Acetate co-treated with dorsomorphin co-treated with 4-(5-benzo(1,3)dioxol-5-yl-4-pyridin-2-yl-1H-imidazol-2-yl)benzamide] results in decreased expression of TMCC3 mRNA (PMID 27188386)
- [NOG protein co-treated with Phenylmercuric Acetate co-treated with dorsomorphin co-treated with 4-(5-benzo(1,3)dioxol-5-yl-4-pyridin-2-yl-1H-imidazol-2-yl)benzamide] results in decreased expression of TMCO5B mRNA (PMID 27188386)
- [NOG protein co-treated with Phenylmercuric Acetate co-treated with dorsomorphin co-treated with 4-(5-benzo(1,3)dioxol-5-yl-4-pyridin-2-yl-1H-imidazol-2-yl)benzamide] results in decreased expression of TMCO6 mRNA (PMID 27188386)
- [NOG protein co-treated with Phenylmercuric Acetate co-treated with dorsomorphin co-treated with 4-(5-benzo(1,3)dioxol-5-yl-4-pyridin-2-yl-1H-imidazol-2-yl)benzamide] results in decreased expression of TMED8 mRNA (PMID 27188386)
- [NOG protein co-treated with Phenylmercuric Acetate co-treated with dorsomorphin co-treated with 4-(5-benzo(1,3)dioxol-5-yl-4-pyridin-2-yl-1H-imidazol-2-yl)benzamide] results in decreased expression of TMEM108 mRNA (PMID 27188386)
- [NOG protein co-treated with Phenylmercuric Acetate co-treated with dorsomorphin co-treated with 4-(5-benzo(1,3)dioxol-5-yl-4-pyridin-2-yl-1H-imidazol-2-yl)benzamide] results in decreased expression of TMEM121B mRNA (PMID 27188386)
- [NOG protein co-treated with Phenylmercuric Acetate co-treated with dorsomorphin co-treated with 4-(5-benzo(1,3)dioxol-5-yl-4-pyridin-2-yl-1H-imidazol-2-yl)benzamide] results in decreased expression of TMEM132E mRNA (PMID 27188386)
